14-3-3 (YWHA 14-3-3)
Signalling relations curated in SPIKE. Organism: Homo sapiens.
INTERACTION WITH BCL2 PROTEINS

- Family with members: YWHAE, YWHAG, YWHAQ, YWHAB, YWHAZ, SFN, YWHAH
- Upstream: JNK activates (+) 14-3-3 by phosphorylation, acting on YWHAZ [van der Horst 2007, PMID 17522590]
- Upstream: MAPK8 inhibits (-) 14-3-3 by phosphorylation [Sunayama 2005, PMID 16009721] [Yoshida 2005, PMID 15696159]
- Downstream: 14-3-3 inhibits (-) RPTOR by physical interaction [Gwinn 2008, PMID 18439900]
- Downstream: 14-3-3 inhibits (-) AKT1S1 by physical interaction [Wang 2008, PMID 18372248]
- Downstream: 14-3-3 inhibits (-) FOXO3 by physical interaction [Maiese 2009, PMID 18985696]
- Downstream: 14-3-3 inhibits (-) FOXO1 by physical interaction [van der Horst 2007, PMID 17522590]
- Downstream: 14-3-3 inhibits (-) ABL1 by physical interaction [Yoshida 2005, PMID 15696159]
- Downstream: 14-3-3 activates (+) WEE1 by physical interaction [Lee 2001, PMID 11251070] [Bhalla 2002, PMID 11983052]
- Downstream: 14-3-3 inhibits (-) CDKN1B by physical interaction [Mohammad 2009, PMID 19481982]
- Downstream: 14-3-3 inhibits (-) the regulation of CDKN1A by ING1 by physical interaction, acting on ING1 [Gong 2006, PMID 16581770]
- Downstream: 14-3-3 inhibits (-) the regulation of CDK2 by CDC25A by physical interaction, acting on CDC25A [Mohammad 2009, PMID 19481982]
- Downstream: 14-3-3 inhibits (-) the regulation of CycB-Cdc2 by CDC25C by dephosphorylation, acting on CDC25C [Mohammad 2009, PMID 19481982]
- Downstream: 14-3-3 inhibits (-) the regulation of CycB-Cdc2 by CDC25B by physical interaction, acting on CDC25B [Mohammad 2009, PMID 19481982]
- Downstream: 14-3-3 inhibits (-) CDC25C by physical interaction [Giles 2003, PMID 12764136] [Kumagai 1999, PMID 10323858]
- Downstream: 14-3-3 inhibits (-) CDC25B by physical interaction [Kumagai 1999, PMID 10323858]
- Downstream: 14-3-3 inhibits (-) ING1 by physical interaction. 14-3-3 binding resulted in significant amounts of p33(ING1b) protein being tethered in the cytoplasm. the 14-3-3 proteins play a crucial role in regulating the activity of p33(ING1b) by directing its subcellular localization. [Gong 2006, PMID 16581770]
- Downstream: 14-3-3 inhibits (-) BAD by physical interaction [Cha 2010, PMID 20460517] [Cory S 2002, PMID 12209154]
- Downstream: 14-3-3 inhibits (-) RAF1 by physical interaction [Moelling 2002, PMID 12048182]